Pathway figure: Cellular functions encoded in the co-expression clusters 1–4
Paper: FIT, a regulatory hub for iron deficiency and stress signaling in roots, and FIT-dependent and -independent gene signatures. Birte Schwarz, et al. J Exp Bot. 2020 Mar 12;71(5):1694-1705. PMC7067300, F2

Caption: Cellular functions encoded in the co-expression clusters 1–4. (A) Cluster 1 genes code for proteins that activate the FIT pathway, regulate Fe homeostasis, allocate Fe and other metal ions to shoots and roots, or play other roles in plant shoots and roots. Cluster 1-encoded proteins are bHLH038, bHLH039, bHLH100, bHLH101 of bHLH subgroup Ib transcription factors; NRAMP4, Fe transporter; NAS4, nicotianamine synthase; FRO3, ferric chelate reductase; ZIF1, zinc-nicotianamine transporter; OPT3, Fe (signal) transporter; FEP1, FEP3, small proteins; PYE, bHLH subgroup IVb transcription factor; and BTS, E3 ubiquitin ligase. Other proteins depicted are transcription factors bHLH034, bHLH104, bHLH105/ILR3, and bHLH115 of bHLH subgroup IVc, bHLH121/URI of subgroup IVb, and FIT of bHLH subgroup IIIa+c. (B) Cluster 2, 3, and 4 genes code for components of root Fe uptake, cellular metal homeostasis, and root cell elongation in the root epidermis (epidermis indicated by a rectangle). Cluster 2-encoded proteins are FIT, bHLH transcription factor, and BTSL2, E3 ubiquitin ligase. Cluster 3-encoded proteins are S8H, scopoletin hydroxylase; CYP82C4, fraxetin hydroxylase; FRO2, ferric reductase; IRT1, Fe2+ transporter; GRF11/RHS5, 14-3-3 protein; MTPA2, zinc transporter; IREG2, Fe/metal transporter; and NAS2, nicotianamine synthase. Cluster 4-encoded proteins are IRT2, Fe2+ transporter; LRX1, leucine-rich repeat and extensin protein; XTH12, XTH13, xyloglucan endotransglucosylases; amd RSH13, root hair-specific. Other proteins depicted are bHLH subgroup Ib transcription factors. Further information on cluster 1–4 genes is provided in the text, , and Supplementary .
